Pathway figure: Regulatory mechanism of lipid metabolites on bone cell function
Paper: Effects of Lipid Metabolites and Cross Organ Lipid Metabolism Regulation on Bone Homeostasis. Mengyuan Li, et al. Aging Dis. 2026 Jun 9;17(4). PMC13256688, F1
Text mining of the figure suggests these Homo sapiens genes: PRKAA1, PRKAA2, PRKAB1, PRKAB2, PRKAG1, PRKAG2, PRKAG3, ATP8A2, WNT1, WNT2, WNT2B, WNT3, WNT3A, WNT4, WNT6, WNT7A, WNT7B, WNT8A, WNT8B, WNT9A, WNT9B, WNT10A, WNT10B, WNT11, WNT16, WNT5A, WNT5B, FANCA, FFAR3, FFAR2, MAPK8, MAPK9, MAPK10, EPHB2, MAPK1, MAPK3, AKT1, PTK2B

Caption: The regulatory mechanism of lipid metabolites on bone cell function. β-oxidation of fatty acids generates ATP for energy-intensive osteoblast differentiation via Wnt/β-catenin activation.; Its derivative FAA regulates osteoclast function by activating specific receptors. Cholesterol affects membrane stability and energy metabolism, inhibits osteoblast activity, and promotes osteoclastogenesis. Leptin activates AMPK signaling and regulates calcium ions, promoting bone cell proliferation and differentiation, and indirectly affecting osteoclast activity through the central nervous system. Adiponectin activates the AMPK pathway and regulates PPARγ activity, promoting osteogenic differentiation of BMSCs and inhibiting their adipogenic differentiation
